Ortholog: bacteriophage N4 adsorption protein A
KEGG ortholog K11739
Symbol: nfrA

[Functional classification]
- KEGG Orthology (KO) > Not Included in Pathway or Brite > Poorly characterized > General function prediction only

[Genes in model organisms]
- Escherichia coli K-12 MG1655: nfrA

[Cross-references]
- COG: COG0457

[References]
- Kiino DR et al. Two overlapping genes encoding membrane proteins required for bacteriophage N4 adsorption. J Bacteriol 175:7081-5 (1993) PMID:8226649
- McPartland J and Rothman-Denes LB. The tail sheath of bacteriophage N4 interacts with the Escherichia coli receptor. J Bacteriol 191:525-32 (2009) PMID:19011026
